Organism: Homo sapiens
Source: CORUM
Cell line: 293T cells
Purification: anti tag coimmunoprecipitation
Reference: PMID 14565974

Subunits (3):
- ABI1 (abl interactor 1): Abl interactor 1
- EPS8 (EGFR pathway substrate 8, signaling adaptor): Epidermal growth factor receptor kinase substrate 8
- SOS1 (SOS Ras/Rac guanine nucleotide exchange factor 1): Son of sevenless homolog 1

Complex: ABI1-EPS8-SOS1 complex
Similarly to eps8, eps8Ls interact with Abi1 and Sos-1; however, only eps8L1 and eps8L2 activate the Rac-GEF activity of Sos-1, and bind to actin in vivo.
Functions: cell surface receptor protein tyrosine kinase signaling pathway; small GTPase-mediated signal transduction; actin cytoskeleton organization
